Pathway figure: Crosstalk between signaling and metabolic pathways in NK cell activation
Paper: Metabolic modulation of immune cell function: mechanisms and therapeutic implications in cancer immunotherapy. Nina Fenouille, et al. Oncogenesis. 2026 Dec;15(1). PMC13315717, F3
Text mining of the figure suggests these Homo sapiens genes: SLC7A5, MEF2C, MYC, IFNG

Caption: Prolonged cytokine stimulation engages central protein mediators—mTORC1, MYC, SREBP, and MEF2C—that act as hubs coordinating NK cell metabolic programs. These pathways integrate nutrient and cytokine cues to drive glycolysis, mitochondrial biogenesis, and the citrate/malate shuttle enabling the increase of mitochondrial oxidative phosphorylation (OXPHOS), while regulating amino acid-dependent pathways (i.e., leucine, arginine) to sustain mTORC1 activity, lipid biosynthesis, and polyamine production. Serine uptake supports one-carbon metabolism and sphingolipid biosynthesis. Together, this network enables NK cell proliferation, IFNγ and granzyme B production, and cytotoxic function
